MNXR170463: reaction in the MetaNetX namespace

Reaction: N-[30-(9Z,12Z-octadecadienoyloxy)-triacontanoyl]-sphing-4-enine + di-(9Z,12Z)-octadecadienoylglycerol = N-(30-hydroxytriacontanoyl)-sphing-4-enine + 1,2,3-tri-(9Z,12Z)-octadecadienoylglycerol
Not balanced or not checked.
Compounds:
- N-[30-(9Z,12Z-octadecadienoyloxy)-triacontanoyl]-sphing-4-enine (MNXM724998; chebi:34862), C66H125NO5, charge 0, SMILES CCCCC/C=C\C/C=C\CCCCCCCC(=O)OCCCCCCCCCCCCCCCCCCCCCCCCCCCCCC(=O)N[C@@H](CO)[C@H](O)/C=C/CCCCCCCCCCCCC
- di-(9Z,12Z)-octadecadienoylglycerol (MNXM742221; chebi:138658), C21H36O4*2, charge 0, SMILES [*]OCC(COC(=O)CCCCCCC/C=C\C/C=C\CCCCC)O[*]
- N-(30-hydroxytriacontanoyl)-sphing-4-enine (MNXM745562; chebi:138664), C48H95NO4, charge 0, SMILES CCCCCCCCCCCCC/C=C/[C@@H](O)[C@H](CO)NC(=O)CCCCCCCCCCCCCCCCCCCCCCCCCCCCCO
- 1,2,3-tri-(9Z,12Z)-octadecadienoylglycerol (MNXM85813; chebi:75844), C57H98O6, charge 0, SMILES CCCCC/C=C\C/C=C\CCCCCCCC(=O)OCC(COC(=O)CCCCCCC/C=C\C/C=C\CCCCC)OC(=O)CCCCCCC/C=C\C/C=C\CCCCC

The same reaction in each source database:
- Rhea 55264: N-(30-hydroxytriacontanoyl)-sphing-4-enine + 1,2,3-tri-(9Z,12Z)-octadecadienoylglycerol = N-[30-(9Z,12Z-octadecadienoyloxy)-triacontanoyl]-sphing-4-enine + di-(9Z,12Z)-octadecadienoylglycerol
